Pathway: UMP biosynthesis via de novo pathway
Organism: Pseudomonas syringae pv. syringae (strain B728a)

Class: Pyrimidine metabolism

Sub-pathway: (S)-dihydroorotate from bicarbonate
Step 2 of 3: Aspartate carbamoyltransferase catalytic subunit, gene pyrB (Psyr_0482), UniProt Q4ZZ70, EC 2.1.3.2
  carbamoyl phosphate + L-aspartate = N-carbamoyl-L-aspartate + phosphate + H(+) [RHEA:20013]
  Function: Catalyzes the condensation of carbamoyl phosphate and aspartate to form carbamoyl aspartate and inorganic phosphate, the committed step in the de novo pyrimidine nucleotide biosynthesis pathway.
  Evidence for the pathway: by sequence model
Step 3 of 3: Dihydroorotase, gene pyrC (Psyr_3894), UniProt Q4ZPJ8, EC 3.5.2.3
  (S)-dihydroorotate + H2O = N-carbamoyl-L-aspartate + H(+) [RHEA:24296]
  Cofactors: Zn(2+)
  Evidence for the pathway: by sequence model

Sub-pathway: orotate from (S)-dihydroorotate (quinone route)
Step 1 of 1: Dihydroorotate dehydrogenase (quinone), gene pyrD (Psyr_2106), UniProt Q4ZUM3, EC 1.3.5.2
  (S)-dihydroorotate + a quinone = orotate + a quinol [RHEA:30187]
  Cofactors: FMN
  Location: Cell membrane; Peripheral membrane protein
  Function: Catalyzes the conversion of dihydroorotate to orotate with quinone as electron acceptor.
  Evidence for the pathway: by sequence model

Sub-pathway: UMP from orotate
Step 1 of 2: Orotate phosphoribosyltransferase, gene pyrE (Psyr_0216), UniProt Q4ZZY3, EC 2.4.2.10
  orotidine 5'-phosphate + diphosphate = orotate + 5-phospho-alpha-D-ribose 1-diphosphate [RHEA:10380]
  Cofactors: Mg(2+)
  Evidence for the pathway: by sequence model
Step 2 of 2: Orotidine 5'-phosphate decarboxylase, gene pyrF (Psyr_1836), UniProt Q4ZVD9, EC 4.1.1.23
  orotidine 5'-phosphate + H(+) = UMP + CO2 [RHEA:11596]
  Evidence for the pathway: by sequence model
